Interdependence of CAT:MST axis, glutathione (GSH) bioavailability and cysteine metabolism
Cysteine Aminotransferase (CAT): A Pivotal Sponsor in Metabolic Remodeling and an Ally of 3-Mercaptopyruvate Sulfurtransferase (MST) in Cancer. Ana Hipólito, et al. Molecules. 2020 Sep;25(17):3984. PMC7504796, F3

Interdependence of CAT:MST axis, glutathione (GSH) bioavailability and cysteine metabolism. (A) Glutathione (GSH) bioavailability depends on de novo synthesis and recycling. GSH is synthesized by the sequential action of two enzymes: Glutamate cysteine ligase (GCL), which links glutamate (Glu) to cysteine (Cys), and glutathione synthase (GS) that links the Glu-Cys dipeptide to glycine (Gly), forming GSH. Cysteine degradation by CAT:MST is dependent on GSH consumption, since CAT uses Cys and α-ketoglutarate (α-KG) to produce 3-mercaptopyruvate (3MP), which will be further used by MST to produce pyruvate (Pyr). In this reaction, MST becomes persulfidated (MST-CysSSH) and reacts with a thiol-containing or disulfide acceptor (e.g., GSH) that becomes persulfidated and ultimately releases hydrogen sulfide (H2S). (B) GSH synthesis depends on cysteine bioavailability, and Cys transport and metabolism depend on glutamine (Gln). Gln gives rise to Glu and Gly, two components of GSH. Glu is also needed for Cys uptake mediated by antiporters, while Gly supplies the folate cycle belonging to one-carbon metabolism together with the methionine cycle, from which homocysteine may originate Cys through the transsulfuration pathway (TSP), by the sequential action of cystathionine-β-synthase (CBS) and cystathionine-γ-lyase (CSE). Cys degradation and production of H2S by the CAT:MST axis requires Glu-derived α-KG and GSH. Cys can also be catabolized by CBS and CSE through a number of alternative reactions involving different substrate (S) combinations, releasing H2S and various products (P) (reviewed e.g., in []. GSH is a relevant source of Cys. The oxidized GSH (GSSG) export and degradation is mediated by γ-glutamyl transpeptidase (GGT) and it generates Glu and cysteinylglycine (CysGly) dipeptide, which will be further degraded, releasing Cys and Gly. The three amino acids are afterwards imported by specific transporters. GSH can also be degraded in the cytosol by glutathione-specific γ-glutamylcyclotransferase 1 and 2 (CHAC1 and CHAC2) isoenzymes, releasing Glu and Cys-Gly that will be again converted in Cys and Gly.

Possible Homo sapiens genes, matched automatically to the figure's text: CAT, GSR, CBS
Possible Mus musculus genes, matched automatically to the figure's text: Cat, Gsr, gs, Gs, Cbs, hs
